Disease: Autoimmune polyendocrinopathy syndrome type 1
KEGG disease H01972
Also called: Autoimmune polyendocrinopathy-candidiasis-ectodermal dystrophy (APECED)
Category: Primary immunodeficiency

Autoimmune polyendocrine syndrome type 1 (APS1) is a multiorgan autoimmune disorder caused by mutations in AIRE, the autoimmune regulator gene. It is characterized by multiple autoimmune endocrinopathies, chronic mucocutaneous candidiasis, and ectodermal dystrophies. APS1 has been reported to be inherited in an autosomal recessive manner. However, a novel mutation was recently described to be inherited in a dominant fashion.

Genes
* AIRE (autoimmune regulator)

Pathways
* Ubiquitin mediated proteolysis (hsa04120)

Parent group
* Other well-defined immunodeficiency syndromes
* Primary immunodeficiency disease

Classification
* Human diseases in ICD-11 classification > 05 Endocrine, nutritional or metabolic diseases > Endocrine diseases > Polyglandular dysfunction > 5B00  Autoimmune polyendocrinopathy

Cross-references
* ICD-11: 5B00
* MeSH: C538275
* OMIM: 240300

References
* Alimohammadi M et al. Autoimmune polyendocrine syndrome type 1 and NALP5, a parathyroid autoantigen. N Engl J Med 358:1018-28 (2008) doi:10.1056/NEJMoa0706487
* Bjorses P et al. Mutations in the AIRE gene: effects on subcellular location and transactivation function of the autoimmune polyendocrinopathy-candidiasis-ectodermal dystrophy protein. Am J Hum Genet 66:378-92 (2000) doi:10.1086/302765
* Ilmarinen T et al. Functional analysis of SAND mutations in AIRE supports dominant inheritance of the G228W mutation. Hum Mutat 26:322-31 (2005) doi:10.1002/humu.20224
